Git1 (GIT ArfGAP 1)
Mus musculus, PhosphoSitePlus regulatory sites

Protein type: GAP; GAP, ARF; Motility/polarity/chemotaxis
UniProt: Q68FF6

Modified sites with a known effect (2):
- Y330 phosphorylation: FLPVNPEySATRNQG | function: molecular association, regulation | process: transcription, induced; signaling pathway regulation | protein binding: ERK2 (induced); ERK1 (induced) | note: VEGF expression and fracture healing | PMID 22797318
- S419 phosphorylation: TRNNRARsMDSSDLS | domain GIT_CC | function: molecular association, regulation | protein binding: CAMK2A (induced) | note: synapsin I density is decreased in S419A mutant;  interaction is important for premature synapse formation. | PMID 23352984
